EC 1.14.20.1: deacetoxycephalosporin-C synthase (BRENDA) (part 1 of 5)
Synonyms: acDAOC/DACS, Cephalosporin biosynthesis expandase/hydroxylase, DAOC synthase, DAOC/DAC synthase, DAOC/DACS, DAOCS, deacetoxy/deacetylcephalosporin C synthase, deacetoxycephalosporin C synthase, deacetoxycephalosporin-C synthase, deacetoxycephalosporin-C synthetase, deacetoxycephalosporin/deacetylcephalosporin C synthase, expandase, expendase, penicillin N expandase, scDAOCS
KEGG pathways: Biosynthesis of secondary metabolites; Penicillin and cephalosporin biosynthesis
MetaCyc pathways: deacetylcephalosporin C biosynthesis

Cantwell, C.; Beckmann, R.; Whiteman, P.; Queener, S.W.; Abraham, E.P. Isolation of deacetoxycephalosporin-c from fermentation broths of Penicillium chrysogenum transformants - construction of a new fungal biosynthetic-pathway (1992), Proc. R. Soc. Lond. B Biol. Sci., 248, 283-289.
Organisms: Penicillium chrysogenum
Substrates and products: penicillin N + 2-oxoglutarate + O2 -> deacetoxycephalosporin C + succinate + CO2 + H2O

Lee, H.J.; Lloyd, M.D.; Harlos, K.; Clifton, I.J.; Baldwin, J.E.; Schofield, C.J. Kinetic and crystallographic studies on deacetoxycephalosporin C synthase (DAOCS) (2001), J. Mol. Biol., 308, 937-948.
Organisms: Streptomyces clavuligerus
Protein: cefE (P18548)
Natural substrates and products: penicillin N + 2-oxoglutarate + O2 -> deacetoxycephalosporin C + succinate + CO2 + H2O (the enzyme catalyzes the committed step in the biosynthesis of cephalosporin antibiotics)
Substrates and products: penicillin G + 2-oxo-4-methylpentanoate + O2 -> phenylacetyl-7-aminodeacetoxy cephalosporanic acid + ?; penicillin G + 2-oxoglutarate + O2 -> phenylacetyl-7-aminodeacetoxy cephalosporanic acid + succinate + CO2 + H2O; penicillin G + 2-oxohexanoate + O2 -> phenylacetyl-7-aminodeacetoxy cephalosporanic acid + ?; penicillin N + 2-oxoglutarate + O2 -> deacetoxycephalosporin C + succinate + CO2 + H2O
KM: 0.025 mM for Penicillin N (mutant enzyme DELTAK310-314); 0.026 mM for Penicillin N (mutant enzyme DELTAR306-310); 0.034 mM for Penicillin N (mutant enzyme DELTAI305-310); 0.036 mM for Penicillin N (wild-type enzyme); 0.044 mM for Penicillin N (mutant enzyme DELTAR307-310); 0.5 mM for penicillin G (mutant enzyme DELTAK310-314); 0.7 mM for penicillin G (wild-type enzyme); 1.6 mM for penicillin G (mutant enzyme DELTAR307-310)
kcat: 0.02 s-1 for Penicillin N (mutant enzyme DELTAI305-310, DELTAR306-310 and mutant DELTAR307-310); 0.05 s-1 for penicillin G (wild-type enzyme); 0.05 s-1 for Penicillin N (wild-type enzyme); 0.06 s-1 for penicillin G (mutant enzyme DELTAK310-314); 0.08 s-1 for penicillin G (mutant enzyme DELTAR307-310); 0.08 s-1 for Penicillin N (mutant enzyme DELTAI310-314)
Variants: DELTAI305-310 (mutant truncated by six residues, reduced turnover number for penicillin N compared to wild-type enzyme, lower KM-value for penicillin N compared to wild-type enzyme); DELTAK310-314 (mutant truncated by five residues, increased turnover number for penicillin N compared to wild-type enzyme, lower KM-value for penicillin N compared to wild-type enzyme, lower Km-value for penicillin G compared to wild-type enzyme, slightly higher turnover number for penicillin G compared to wild-type enzyme); DELTAR306-310 (mutant truncated by five residues, reduced turnover number for penicillin N compared to wild-type enzyme, lower KM-value for penicillin N compared to wild-type enzyme); DELTAR307-310 (mutant in which residues 307-310 are excised, reduced turnover number for penicillin N compared to wild-type enzyme, higher KM-value for penicillin N compared to wild-type enzyme, increased KM-value for penicillin G compared to wild-type enzyme, increased turnover-number for penicillin G compared to wild-type enzyme)
Crystal structure: crystallization of wild-type enzyme and of the DELTAR306 mutant complexed with iron(II) and 2-oxoglutarate to 2.1 A and the DELTAR306A mutant complexed with iron(II), succinate and unhydrated carbon dioxide to 1.96 A
Purification: recombinant enzyme expressed in Escherichia coli

Valegard, K.; van Scheltinga, A.C.T.; Lloyd, M.D.; Hara, T.; Ramaswamy, S.; Perrakis, A.; Thompson, A.; Lee, H.J.; Baldwin, J.E.; Schofield, C.J.; Hajdu, J.; Andersson, I. Structure of a cephalosporin synthase (1998), Nature, 394, 805-809.
Organisms: Streptomyces clavuligerus
Protein: cefE (P18548)
Substrates and products: penicillin N + 2-oxoglutarate + O2 -> deacetoxycephalosporin C + succinate + CO2 + H2O
Crystal structure: recombinant enzyme expressed in Escherichia coli, high-resolution structures for apoenzyme, the enzyme complexed with Fe(II), and with Fe(II) and 2-oxoglutarate

Yeh, W.K.; Ghag, S.K.; Queener, S.W. Enzymes for epimerization of isopenicillin N, ring expansion of penicillin N, and 3'-hydroxylation of deacetoxycephalosporin C. Function, evolution, refolding, and enzyme engineering (1992), Ann. N. Y. Acad. Sci., 672, 396-408.
Organisms: Acremonium chrysogenum, Streptomyces clavuligerus
Protein: bifunctional enzyme deacetoxycephalosporin C synthetase/hydroxylase [Acremonium chrysogenum]
Substrates and products: penicillin N + 2-oxoglutarate + O2 -> deacetoxycephalosporin C + succinate + CO2 + H2O (separate genes encode penicillin N expandase and DAOC hydroxylase) [Streptomyces clavuligerus]; penicillin N + 2-oxoglutarate + O2 -> deacetoxycephalosporin C + succinate + CO2 + H2O (bifunctional enzyme: penicillin N expandase/DAOC hydroxylase) [Acremonium chrysogenum]
Purification: purification of partially folded recombinant expandase/hydroxylase from insoluble granules of recombinant Escherichia coli [Acremonium chrysogenum]

Lee, H.J.; Dai, Y.F.; Shiau, C.Y.; Schofield, C.J.; Lloyd, M.D. The kinetic properties of various R258 mutants of deacetoxycephalosporin C synthase (2003), Eur. J. Biochem., 270, 1301-1307.
Organisms: Streptomyces clavuligerus
Protein: cefE (P18548) (recombinant enzyme expressed in Escherichia coli)
Natural substrates and products: penicillin N + 2-oxoglutarate + O2 => deacetoxycephalosporin C + succinate + CO2 + H2O (key step in the cephamycin C biosynthesis pathway, the ring expansion step by incorporation of a methyl group into the cephem ring)
Substrates and products: ampicillin + 2-oxo-4-methyl-pentanoic acid + O2 => ? (mutants R258H, R258K, R258Q, R258A, R258L, R258F, no activity with the wild-type enzyme); ampicillin + 2-oxo-4-methylpentanoate + O2 -> cephalexin + succinate + CO2 + H2O (wild-type enzyme has a requirement for 2-oxoglutarate and cannot efficiently use hydrophobic 2-oxoacids, the mutants R258A, R258L, R258H and R258F have broadened cosubstrate selectivity and are able to utilize hydrophobic 2-oxoacids); ampicillin + 2-oxoglutarate + O2 -> cephalexin + succinate + CO2 + H2O; ampicillin + 2-oxoglutarate + O2 => ?; ampicillin + 2-oxohexanoate + O2 -> cephalexin + ? (wild-type enzyme has a requirement for 2-oxoglutarate and cannot efficiently use hydrophobic 2-oxoacids, the mutants R258A, R258L, R258H and R258F have broadened cosubstrate selectivity and are able to utilize hydrophobic 2-oxoacids); ampicillin + 2-oxohexanoic acid + O2 => ? (mutants R258H, R258K, R258Q, R258A, R258L, R258F, no activity with the wild-type enzyme); penicillin G + 2-oxo-4-methyl-pentanoic acid + O2 => phenylacetyl-7-aminodeacetoxycephalosporanic acid + 3-methylbutanoate + CO2 + H2O (mutants R258H, R258K, R258Q, R258A, R258L, R258F, no activity with the wild-type enzyme); penicillin G + 2-oxo-4-methylpentanoate + O2 -> phenylacetyl-7-aminodeacetoxy cephalosporanic acid + ? (wild-type enzyme has a requirement for 2-oxoglutarate and cannot efficiently use hydrophobic 2-oxoacids, the mutants R258A, R258L, R258H and R258F have broadened cosubstrate selectivity and are able to utilize hydrophobic 2-oxoacids); penicillin G + 2-oxoglutarate + O2 -> phenylacetyl-7-aminodeacetoxy cephalosporanic acid + succinate + CO2 + H2O; penicillin G + 2-oxoglutarate + O2 => phenylacetyl-7-aminodeacetoxycephalosporanic acid + succinate + CO2 + H2O; penicillin G + 2-oxohexanoate + O2 -> phenylacetyl-7-aminodeacetoxy cephalosporanic acid + ? (wild-type enzyme has a requirement for 2-oxoglutarate and cannot efficiently use hydrophobic 2-oxoacids, the mutants R258A, R258L, R258H and R258F have broadened cosubstrate selectivity and are able to utilize hydrophobic 2-oxoacids); penicillin G + 2-oxohexanoic acid + O2 => phenylacetyl-7-aminodeacetoxycephalosporanic acid + pentanoate + CO2 + H2O (mutants R258H, R258K, R258Q, R258A, R258L, R258F, no activity with the wild-type enzyme); penicillin N + 2-oxoglutarate + O2 -> deacetoxycephalosporin C + succinate + CO2 + H2O (wild-type enzyme has a requirement for 2-oxoglutarate and cannot efficiently use hydrophobic 2-oxoacids, the mutants R258A, R258L, R258H and R258F have broadened cosubstrate selectivity and are able to utilize hydrophobic 2-oxoacids); penicillin N + 2-oxoglutarate + O2 => deacetoxycephalosporin C + succinate + CO2 + H2O (specific for 2-oxoglutarate, which cannot be substituted by other 2-oxoacids e.g. 2-oxohexanoic acid, or 2-oxo-4-methyl-pentanoic acid)
KM: KM-values for mutant enzymes with penicillin G or Ampicillin as prime substrate and 2-oxo-4-methylpentanoate, 2-oxoglutarate or 2-oxohexanoate as cosubstrate; 0.79 mM for ampicillin (pH 7.5, cosubstrate 2-oxo-4-methyl-pentanoate, recombinant mutant R258F); 0.79 mM for penicillin G (pH 7.5, cosubstrate 2-oxohexanoate, recombinant mutants R258A and R258Q); 0.84 mM for penicillin G (pH 7.5, cosubstrate 2-oxo-4-methyl-pentanoate, recombinant mutant R258F); 1.1 mM for penicillin G (wild-type enzyme); 1.1 mM for penicillin G (pH 7.5, cosubstrate 2-oxoglutarate, recombinant wild-type enzyme); 1.2 mM for penicillin G (pH 7.5, cosubstrate 2-oxo-4-methyl-pentanoate, recombinant mutant R258L); 1.3 mM for ampicillin (pH 7.5, cosubstrate 2-oxo-4-methyl-pentanoate, recombinant mutant R258L); 1.5 mM for penicillin G (pH 7.5, cosubstrate 2-oxo-4-methyl-pentanoate, recombinant mutants R258H and R258Q); 1.6 mM for penicillin G (pH 7.5, cosubstrate 2-oxohexanoate, recombinant mutant R258F); 1.7 mM for penicillin G (pH 7.5, cosubstrate 2-oxohexanoate, recombinant mutant R258L); 1.8 mM for penicillin G (pH 7.5, cosubstrate 2-oxo-4-methyl-pentanoate, recombinant mutant R258A); 1.9 mM for ampicillin (pH 7.5, cosubstrate 2-oxohexanoate, recombinant mutant R258F); 2.6 mM for ampicillin (wild-type enzyme); 2.6 mM for ampicillin (pH 7.5, cosubstrate 2-oxoglutarate, recombinant wild-type enzyme); 2.6 mM for ampicillin (pH 7.5, cosubstrate 2-oxohexanoate, recombinant mutant R258L); 3 mM for penicillin G (pH 7.5, cosubstrate 2-oxohexanoate, recombinant mutants R258H); 3.3 mM for ampicillin (pH 7.5, cosubstrate 2-oxo-4-methyl-pentanoate, recombinant mutant R258Q); 4.1 mM for ampicillin (pH 7.5, cosubstrate 2-oxo-4-methyl-pentanoate, recombinant mutant R258H); 4.2 mM for ampicillin (pH 7.5, cosubstrate 2-oxohexanoate, recombinant mutants R258H and R258A); 4.5 mM for ampicillin (pH 7.5, cosubstrate 2-oxo-4-methyl-pentanoate, recombinant mutant R258A); 4.7 mM for penicillin G (pH 7.5, cosubstrate 2-oxohexanoate, recombinant mutant R258K); 6.4 mM for penicillin G (pH 7.5, cosubstrate 2-oxoglutarate, recombinant mutant R258K); 6.6 mM for ampicillin (pH 7.5, cosubstrate 2-oxohexanoate, recombinant mutant R258Q); 7 mM for penicillin G (pH 7.5, cosubstrate 2-oxo-4-methyl-pentanoate, recombinant mutant R258K); 13 mM for ampicillin (pH 7.5, cosubstrate 2-oxoglutarate, recombinant mutant R258K); 15 mM for ampicillin (pH 7.5, cosubstrate 2-oxo-4-methyl-pentanoate, recombinant mutant R258K); 24 mM for ampicillin (pH 7.5, cosubstrate 2-oxohexanoate, recombinant mutant R258K)
kcat: 0.001 s-1 for penicillin G (pH 7.5, cosubstrate 2-oxohexanoate, recombinant mutant R258K); 0.005 s-1 for ampicillin (pH 7.5, cosubstrate 2-oxo-4-methyl-pentanoate, recombinant mutant R258H); 0.007 s-1 for ampicillin (pH 7.5, cosubstrate 2-oxohexanoate, recombinant mutant R258H); 0.008 s-1 for ampicillin (pH 7.5, cosubstrate 2-oxohexanoate, recombinant mutant R258A); 0.009 s-1 for ampicillin (pH 7.5, cosubstrate 2-oxo-4-methyl-pentanoate, recombinant mutant R258L); 0.009 s-1 for ampicillin (pH 7.5, cosubstrate 2-oxohexanoate, recombinant mutant R258K); 0.01 s-1 for penicillin G (pH 7.5, cosubstrate 2-oxoglutarate, recombinant mutant R258K); 0.01 s-1 for penicillin G (pH 7.5, cosubstrate 2-oxohexanoate, recombinant mutant R258Q); 0.011 s-1 for ampicillin (pH 7.5, cosubstrate 2-oxo-4-methyl-pentanoate, recombinant mutants R258A and R258F); 0.011 s-1 for ampicillin (pH 7.5, cosubstrate 2-oxoglutarate, recombinant mutant R258K); 0.012 s-1 for ampicillin (pH 7.5, cosubstrate 2-oxohexanoate, recombinant mutants R258L and R258F); 0.013 s-1 for ampicillin (pH 7.5, cosubstrate 2-oxo-4-methyl-pentanoate, recombinant mutant R258K); 0.013 s-1 for penicillin G (pH 7.5, cosubstrate 2-oxohexanoate, recombinant mutants R258A and R258H); 0.014 s-1 for ampicillin (wild-type enzyme); 0.014 s-1 for penicillin G (pH 7.5, cosubstrate 2-oxo-4-methyl-pentanoate, recombinant mutant R258H); 0.014 s-1 for ampicillin (pH 7.5, cosubstrate 2-oxo-4-methyl-pentanoate, recombinant mutant R258Q); 0.014 s-1 for ampicillin (pH 7.5, cosubstrate 2-oxoglutarate, recombinant wild-type enzyme); 0.017 s-1 for ampicillin (pH 7.5, cosubstrate 2-oxohexanoate, recombinant mutant R258Q); 0.019 s-1 for penicillin G (pH 7.5, cosubstrate 2-oxohexanoate, recombinant mutant R258L); 0.02 s-1 for penicillin G (pH 7.5, cosubstrate 2-oxo-4-methyl-pentanoate, recombinant mutants R258K, R258A, and R258L); 0.021 s-1 for penicillin G (wild-type enzyme); 0.021 s-1 for penicillin G (pH 7.5, cosubstrate 2-oxo-4-methyl-pentanoate, recombinant mutant R258Q); 0.021 s-1 for penicillin G (pH 7.5, cosubstrate 2-oxoglutarate, recombinant wild-type enzyme); 0.024 s-1 for penicillin G (pH 7.5, cosubstrate 2-oxohexanoate, recombinant mutant R258F); 0.025 s-1 for penicillin G (pH 7.5, cosubstrate 2-oxo-4-methyl-pentanoate, recombinant mutant R258F)
Specific activity: activity with different substrates and assay methods of recombinant wild-type and mutant enzymes, overview; 190 µmol/min/mg (purified recombinant wild-type)
Variants: R258A (wild-type enzyme has a requirement for 2-oxoglutarate and cannot efficiently use hydrophobic 2-oxoacids, the mutant enzyme has broadened cosubstrate selectivity and is able to utilize hydrophobic 2-oxoacids. The efficiency of 2-oxoglutarate utilization is decreased as compared to the wild-type enzyme); R258A (site-directed mutagenesis, broadened specificity for the cosubstrate compared to the wild-type enzyme, mutant enzyme can utilize hydrophobic 2-oxoacids, activity is decreased compared to the wild-type enzyme); R258F (wild-type enzyme has a requirement for 2-oxoglutarate and cannot efficiently use hydrophobic 2-oxoacids, the mutant enzyme has broadened cosubstrate selectivity and is able to utilize hydrophobic 2-oxoacids. The efficiency of 2-oxoglutarate utilization is decreased as compared to the wild-type enzyme); R258F (site-directed mutagenesis, broadened specificity for the cosubstrate compared to the wild-type enzyme, mutant enzyme can utilize hydrophobic 2-oxoacids, activity is decreased compared to the wild-type enzyme); R258H (wild-type enzyme has a requirement for 2-oxoglutarate and cannot efficiently use hydrophobic 2-oxoacids, the mutant enzyme has broadened cosubstrate selectivity and is able to utilize hydrophobic 2-oxoacids. The efficiency of 2-oxoglutarate utilization is decreased as compared to the wild-type enzyme); R258H (site-directed mutagenesis, broadened specificity for the cosubstrate compared to the wild-type enzyme, mutant enzyme can utilize hydrophobic 2-oxoacids, activity is decreased compared to the wild-type enzyme); R258K (site-directed mutagenesis, broadened specificity for the cosubstrate compared to the wild-type enzyme, mutant enzyme can utilize hydrophobic 2-oxoacids, activity is decreased compared to the wild-type enzyme); R258L (wild-type enzyme has a requirement for 2-oxoglutarate and cannot efficiently use hydrophobic 2-oxoacids, the mutant enzyme has broadened cosubstrate selectivity and is able to utilize hydrophobic 2-oxoacids. The efficiency of 2-oxoglutarate utilization is decreased as compared to the wild-type enzyme); R258L (site-directed mutagenesis, broadened specificity for the cosubstrate compared to the wild-type enzyme, mutant enzyme can utilize hydrophobic 2-oxoacids, activity is decreased compared to the wild-type enzyme); R258Q (site-directed mutagenesis, broadened specificity for the cosubstrate compared to the wild-type enzyme, mutant enzyme can utilize hydrophobic 2-oxoacids, activity is decreased compared to the wild-type enzyme)
Subunits: x * 34500, about, recombinant wild-type and mutant enzymes, SDS-PAGE
Molecular weight: 34500 Da (x * 34500, about, recombinant wild-type and mutant enzymes, SDS-PAGE)
pH optimum: 7.5 (assay at)
Cloning: expression of wild-type and mutant enzymes in Escherichia coli strain BL21(DE3)
Purification: recombinant wild-type and mutant enzymes from Escherichia coli strain BL21(DE3) by anion exchange chromatography and gel filtration; recombinant wild-type enzyme and mutant enzymes R258K, R258H, R258A, R258L and R258F
Names used: DAOCS; deacetoxycephalosporin C synthase

Lipscomb, S.J.; Lee, H.J.; Mukherji, M.; Baldwin, J.E.; Schofield, C.J.; Lloyd, M.D. The role of arginine residues in substrate binding and catalysis by deacetoxycephalosporin C synthase (2002), Eur. J. Biochem., 269, 2735-2739.
Organisms: Streptomyces clavuligerus
Natural substrates and products: penicillin N + 2-oxoglutarate + O2 -> deacetoxycephalosporin C + succinate + CO2 + H2O (committed step in biosynthesis of cephamycin C)
Substrates and products: penicillin G + 2-oxoglutarate + O2 -> phenylacetyl-7-aminodeacetoxy cephalosporanic acid + succinate + CO2 + H2O; penicillin N + 2-oxoglutarate + O2 -> deacetoxycephalosporin C + succinate + CO2 + H2O
KM: Km-values for mutant enzymes with penicillin N and penicillin G as substrate; 0.033 mM for Penicillin N (wild-type enzyme); 0.7 mM for penicillin G (wild-type enzyme)
kcat: 0.02 s-1 for Penicillin N (wild-type enzyme); 0.05 s-1 for penicillin G (wild-type enzyme)
Variants: R160Q (more than 95% loss of activity); R266L (2-oxoglutarate conversion is very low and the same whether penicillin N, penicillin G or no penicillin substrate is present); R266Q (2-oxoglutarate conversion is very low and the same whether penicillin N, penicillin G or no penicillin substrate is present); R306L (mutation enhances penicillin N conversion compared to the level of wild-type enzyme, turnover number for penicillin N is increased, no enhancement in activity with penicillin G as substrate, little effect on kinetic values using penicillin G as substrate); R307Q (mutation enhances penicillin N conversion compared to the level of wild-type enzyme, turnover number for penicillin N is increased, no enhancement in activity with penicillin G as substrate. Mutation increase the Km-value by 10fold, but has little effect on the turnover number for penicillin G); R74I (turnover number and Km-values are similar to that for wild-type enzyme. 2-Oxoglutarate conversion is significantly stimulated in presence of penicillin N and penicillin G compared to wild type enzyme. Penicillin oxidation is reduced relative to the wild type enzyme); R74Q (turnover number and Km-values are similar to that for wild-type enzyme. 2-Oxoglutarate conversion is significantly stimulated in presence of penicillin N and penicillin G compared to wild type enzyme. Penicillin oxidation is reduced relative to the wild type enzyme); R74Q/R266I (2-oxoglutarate conversion is not stimulated by penicillin substrates); R74Q/R266Q (2-oxoglutarate conversion is not stimulated by penicillin substrates); R75I/D270G (2-oxoglutarate conversion is not stimulated by penicillin substrates); R75Q (turnover number and Km-values are similar to that for wild-type enzyme. 2-Oxoglutarate conversion is significantly stimulated in presence of penicillin N compared to wild type enzyme)
Purification: wild-type and mutant enzymes R74I, R74Q, R75I/D270G, R75Q, R306L and R307Q

Lloyd, M.D.; Lee, H.J.; Harlos, K.; Zhang, Z.H.; Baldwin, J.E.; Schofield, C.J.; Charnock, J.M.; Garner, C.D.; Hara, T.; Terwisscha van Scheltinga, A.C.; Valeg.Ang.rd, K.; Viklund, J.A.C.; Hajdu, J.; Andersson, I.; Danielsson, A.; Bhikhabhai, R. Studies on the active site of deacetoxycephalosporin C synthase (1999), J. Mol. Biol., 287, 943-960.
Organisms: Streptomyces clavuligerus
Protein: cefE (P18548)
Substrates and products: adipyl-6-aminopenicillanic acid + 2-oxoglutarate + O2 -> 7-adipylaminodesacetoxycephalosporanic acid + succinate + CO2 + H2O (poor substrate); penicillin G + 2-oxoglutarate + O2 -> phenylacetyl-7-aminodeacetoxy cephalosporanic acid + succinate + CO2 + H2O; penicillin N + 2-oxoglutarate + O2 -> deacetoxycephalosporin C + succinate + CO2 + H2O
KM: 0.0066 mM for Penicillin N; 1.3 mM for adipyl 6-aminopenicillanic acid; 2.03 mM for penicillin G
kcat: 0.062 s-1 for penicillin G; 0.073 s-1 for adipyl 6-aminopenicillanic acid; 0.42 s-1 for Penicillin N
Specific activity: 66 µmol/min/mg (recombinant enzyme)
Localisation: soluble
Subunits: x * 34554, in solution the monomeric apoenzyme is in equilibrium with atrimeric form, electrospray mass spectrometry
Molecular weight: 34554 Da (x * 34554, in solution the monomeric apoenzyme is in equilibrium with atrimeric form, electrospray mass spectrometry)
Crystal structure: hanging drop method, recombinant enzyme expressed in Escherichia coli
Cloning: expression in Escherichia coli
Purification: efficient large-scale purification; recombinant enzyme expressed in Escherichia coli

Chin, H.S.; Sim, J.; Seah, K.I.; Sim, T.S. Deacetoxycephalosporin C synthase isozymes exhibit diverse catalytic activity and substrate specificity (2003), FEMS Microbiol. Lett., 218, 251-257.
Organisms: Acremonium chrysogenum, Streptomyces clavuligerus, Streptomyces jumonjinensis
Protein: Q9P4T5 (Q9P4T5: bifunctional enzyme) [Acremonium chrysogenum]; FF041_21280 (Q93FD4) [Streptomyces jumonjinensis]
Natural substrates and products: deacetoxycephalosporin C + 2-oxoglutarate + O2 => deacetylcephalosporin C + succinate + CO2 [Acremonium chrysogenum]; the enzyme catalyzes the first and second step in the cephamycin C biosynthetic pathway [Acremonium chrysogenum]; penicillin N + 2-oxoglutarate + O2 => deacetoxycephalosporin C + succinate + CO2 + H2O [Acremonium chrysogenum]; penicillin N + 2-oxoglutarate + O2 => deacetoxycephalosporin C + succinate + CO2 + H2O (first step in cephamycin C biosynthetic pathway) [Streptomyces clavuligerus, Streptomyces jumonjinensis]
Substrates and products: amoxicillin + 2-oxoglutarate + O2 -> ? + succinate + CO2 + H2O [Streptomyces clavuligerus]; amoxicillin + 2-oxoglutarate + O2 => ? [Streptomyces jumonjinensis]; ampicillin + 2-oxoglutarate + O2 -> cephalexin + succinate + CO2 + H2O [Streptomyces clavuligerus, Streptomyces jumonjinensis]; ampicillin + 2-oxoglutarate + O2 => ? [Streptomyces clavuligerus, Streptomyces jumonjinensis, Acremonium chrysogenum]; carbenicillin + 2-oxoglutarate + O2 -> ? + succinate + CO2 + H2O [Streptomyces clavuligerus, Streptomyces jumonjinensis]; carbenicillin + 2-oxoglutarate + O2 => ? [Streptomyces clavuligerus, Streptomyces jumonjinensis, Acremonium chrysogenum]; metampicillin + 2-oxoglutarate + O2 -> ? + succinate + CO2 + H2O [Streptomyces clavuligerus, Streptomyces jumonjinensis]; metampicillin + 2-oxoglutarate + O2 => ? [Streptomyces clavuligerus, Streptomyces jumonjinensis]; metampicillin + 2-oxoglutarate + O2 => ? (best substrate) [Acremonium chrysogenum]; substrate specificity, amoxicillin, penicillin V, and oxacillin are no substrate [Streptomyces clavuligerus]; substrate specificity, oxacillin is no substrate [Streptomyces jumonjinensis]; substrate specificity, oxacillin, penicillin V, and amoxicillin are no substrate [Acremonium chrysogenum]; penicillin G + 2-oxoglutarate + O2 -> phenylacetyl-7-aminodeacetoxy cephalosporanic acid + succinate + CO2 + H2O [Streptomyces clavuligerus, Streptomyces jumonjinensis]; penicillin G + 2-oxoglutarate + O2 => phenylacetyl-7-aminodeacetoxycephalosporanic acid + succinate + CO2 + H2O [Streptomyces clavuligerus, Streptomyces jumonjinensis, Acremonium chrysogenum]; penicillin N + 2-oxoglutarate + O2 -> deacetoxycephalosporin C + succinate + CO2 + H2O [Acremonium chrysogenum, Streptomyces clavuligerus, Streptomyces jumonjinensis]; penicillin N + 2-oxoglutarate + O2 => deacetoxycephalosporin C + succinate + CO2 + H2O [Streptomyces clavuligerus, Streptomyces jumonjinensis]; penicillin V + 2-oxoglutarate + O2 -> ? + succinate + CO2 + H2O [Streptomyces clavuligerus]; penicillin V + 2-oxoglutarate + O2 => ? [Streptomyces jumonjinensis]; phenethicillin + 2-oxoglutarate + O2 -> ? + succinate + CO2 + H2O [Streptomyces clavuligerus, Streptomyces jumonjinensis]; phenethicillin + 2-oxoglutarate + O2 => ? [Streptomyces jumonjinensis, Acremonium chrysogenum]; phenethicillin + 2-oxoglutarate + O2 => ? (best substrate) [Streptomyces clavuligerus]
Metals and ions: Iron (dependent on) [Streptomyces clavuligerus, Streptomyces jumonjinensis, Acremonium chrysogenum]
Specific activity: 0.013 µmol/min/mg (recombinant enzyme, substrate amoxicillin) [Streptomyces jumonjinensis]; 0.014 µmol/min/mg (purified recombinant wild-type and truncated mutant enzyme, substrate metampicillin) [Acremonium chrysogenum]; 0.015 µmol/min/mg (recombinant enzyme, substrate metampicillin) [Streptomyces clavuligerus]; 0.023 µmol/min/mg (purified recombinant truncated mutant enzyme, substrate carbenicillin) [Acremonium chrysogenum]; 0.026 µmol/min/mg (purified recombinant wild-type enzyme, substrate carbenicillin) [Acremonium chrysogenum]; 0.026 µmol/min/mg (recombinant enzyme, substrate metampicillin) [Streptomyces jumonjinensis]; 0.037 µmol/min/mg (recombinant enzyme, substrate carbenicillin) [Streptomyces clavuligerus]; 0.039 µmol/min/mg (purified recombinant wild-type and truncated mutant enzyme, substrate ampicillin, determined by bioassay) [Acremonium chrysogenum]; 0.051 µmol/min/mg (recombinant enzyme, substrate penicillin V) [Streptomyces jumonjinensis]; 0.071 µmol/min/mg (purified recombinant truncated mutant enzyme, substrate phenethicillin) [Acremonium chrysogenum]; 0.074 µmol/min/mg (purified recombinant wild-type enzyme, substrate phenethicillin) [Acremonium chrysogenum]; 0.128 µmol/min/mg (recombinant enzyme, substrate carbenicillin) [Streptomyces jumonjinensis]; 0.133 µmol/min/mg (purified recombinant wild-type enzyme, substrate ampicillin, determined by HPLC) [Acremonium chrysogenum]; 0.178 µmol/min/mg (purified recombinant truncated mutant enzyme, substrate ampicillin, determined by HPLC) [Acremonium chrysogenum]; 0.203 µmol/min/mg (recombinant enzyme, substrate ampicillin, determined by bioassay) [Streptomyces clavuligerus]; 0.237 µmol/min/mg (purified recombinant truncated mutant enzyme, substrate penicillin G) [Acremonium chrysogenum]; 0.24 µmol/min/mg (purified recombinant wild-type enzyme, substrate penicillin G) [Acremonium chrysogenum]; 0.36 µmol/min/mg (recombinant enzyme, substrate penicillin G) [Streptomyces clavuligerus]; 0.411 µmol/min/mg (recombinant enzyme, substrate phenethicillin) [Streptomyces clavuligerus]; 0.458 µmol/min/mg (recombinant enzyme, substrate ampicillin, determined by bioassay) [Streptomyces jumonjinensis]; 0.932 µmol/min/mg (recombinant enzyme, substrate ampicillin) [Streptomyces jumonjinensis]; 0.932 µmol/min/mg (recombinant enzyme, substrate ampicillin, determined by HPLC) [Streptomyces jumonjinensis]; 1.042 µmol/min/mg (recombinant enzyme, substrate penicillin G) [Streptomyces jumonjinensis]; 1.551 µmol/min/mg (recombinant enzyme, substrate phenethicillin) [Streptomyces jumonjinensis]; 2.221 µmol/min/mg (recombinant enzyme, substrate ampicillin, determined by HPLC) [Streptomyces clavuligerus]
Subunits: x * 60000, SDS-PAGE [Streptomyces clavuligerus, Streptomyces jumonjinensis]; x * 60000, recombinant enzyme, SDS-PAGE [Streptomyces clavuligerus, Streptomyces jumonjinensis]; x * 60000, recombinant truncated mutant enzyme, SDS-PAGE, x * 62000, recombinant wild-type enzyme [Acremonium chrysogenum]
Molecular weight: 60000 Da (x * 60000, SDS-PAGE) [Streptomyces clavuligerus, Streptomyces jumonjinensis]; 60000 Da (x * 60000, recombinant enzyme, SDS-PAGE) [Streptomyces clavuligerus, Streptomyces jumonjinensis]; 60000 Da (x * 60000, recombinant truncated mutant enzyme, SDS-PAGE, x * 62000, recombinant wild-type enzyme) [Acremonium chrysogenum]; 62000 Da (x * 60000, recombinant truncated mutant enzyme, SDS-PAGE, x * 62000, recombinant wild-type enzyme) [Acremonium chrysogenum]
Cloning: DNA and amino acid sequence determination and analysis, expression as GST-fusion protein in Escherichia coli strain BL21(DE3) [Streptomyces clavuligerus, Streptomyces jumonjinensis]; DNA and amino acid sequence determination and analysis, expression of the wild-type enzyme and a C-terminally truncated mutant enzyme lacking 20 amino acids as GST-fusion proteins in Escherichia coli strain BL21(DE3) [Acremonium chrysogenum]
Purification: recombinant enzyme from Escherichia coli strain BL21(DE3) by affinity chromatography [Streptomyces clavuligerus, Streptomyces jumonjinensis, Acremonium chrysogenum]
Names used: DAOC/DACS [Acremonium chrysogenum]; DAOCS [Streptomyces clavuligerus, Streptomyces jumonjinensis]; deacetoxy/deacetylcephalosporin C synthase [Acremonium chrysogenum]; deacetoxycephalosporin C synthase [Streptomyces clavuligerus, Streptomyces jumonjinensis]; expandase [Streptomyces clavuligerus, Streptomyces jumonjinensis, Acremonium chrysogenum]

Ghag, S.K.; Brems, D.N.; Hassell, T.C.; Yeh, W.K. Refolding and purification of Cephalosporium acremonium deacetoxycephalosporin C synthetase/hydroxylase from granules of recombinant Escherichia coli (1996), Biotechnol. Appl. Biochem., 24, 109-119.
Organisms: Acremonium chrysogenum
Protein: bifunctional enzyme deacetoxycephalosporin C synthetase/hydroxylase
Substrates and products: penicillin N + 2-oxoglutarate + O2 -> deacetoxycephalosporin C + succinate + CO2 + H2O
Specific activity: 0.264 µmol/min/mg
pH stability: 10 (enzyme has similar stability at 4°C and at 25°C); 11 (enzyme is more stable at 4°C than at 25°C)
Thermal stability: at pH 10 enzyme has similar stability at 4°C and at 25°C. At pH 11 the enzyme is more stable at 4°C than at 25°C
Organic solvents: urea (purification is achieved by an anion-exchange-chromatographic step in the presence of denaturing concentrations of urea. The main obstacle to converting the homogenous unfolded protein into the active enzyme is a urea-dependent aggregation during refolding that led to irreversible enzyme inactivation)
Cloning: overexpression as an insoluble and inactive enzyme in granules of recombinant Escherichia coli
Purification: purification of refolding-competent recombinant enzyme

Baldwin, J.E.; Blackburn, J.M.; Heath, R.J.; Sutherland, J.D. High-level soluble expression and purification of deacetoxycephalosporin C/deacetylcephalosporin C synthase (1992), Bioorg. Med. Chem. Lett., 2, 663-668.
Organisms: Acremonium chrysogenum
Substrates and products: penicillin N + 2-oxoglutarate + O2 -> deacetoxycephalosporin C + succinate + CO2 + H2O
Localisation: soluble
Stability: purified enzyme is stable when flash-frozen and stored at -80°C
Storage: purified enzyme is stable when flash-frozen and stored at -80°C
Cloning: expression at high levels in Escherichia coli under control of the trc promoter
Specific activity (µmol/min/mg): additional information